GDF15-GFRAL complex
Homo sapiens, CORUM

GDF15 binds specifically to GDNF family receptor alpha-like (GFRAL) with high affinity. This interaction is required for GDF15-mediated reductions in food intake and body weight in mice with obesity.

Functions: receptor tyrosine kinase binding; regulation of response to food; GDF15-GFRAL signaling pathway
Purification: surface plasmon resonance
Reference: PMID 28846099

Subunits (2):
- GFRAL (GDNF family receptor alpha like): GDNF family receptor alpha-like
- GDF15 (growth differentiation factor 15): Growth/differentiation factor 15
